mir-56 (WB:WBGene00003284)
GO-CAM causal activity model. Organism: Caenorhabditis elegans.

Annotated activities:
- mir-56 acts in RNA destabilization [author statement supported by traceable reference: PMID 12672692]